cannabigerolic acid
Chlorocebus aethiops, Comparative Toxicogenomics Database, MeSH C100679

Effects on cell and tissue processes:
- cannabigerolic acid results in decreased viral process, in Vero Cells (PMID 35007072)
